Pathway: L-tryptophan biosynthesis
Organism: Synechococcus sp. (strain RCC307)

Class: Amino-acid biosynthesis

Sub-pathway: L-tryptophan from chorismate
Step 2 of 5: Anthranilate phosphoribosyltransferase, gene trpD (SynRCC307_1332), UniProt A5GTM6, EC 2.4.2.18
  N-(5-phospho-beta-D-ribosyl)anthranilate + diphosphate = 5-phospho-alpha-D-ribose 1-diphosphate + anthranilate [RHEA:11768]
  Cofactors: Mg(2+)
  Evidence for the pathway: by sequence model
Step 4 of 5: Indole-3-glycerol phosphate synthase, gene trpC (SynRCC307_0616), UniProt A5GRL0, EC 4.1.1.48
  1-(2-carboxyphenylamino)-1-deoxy-D-ribulose 5-phosphate + H(+) = (1S,2R)-1-C-(indol-3-yl)glycerol 3-phosphate + CO2 + H2O [RHEA:23476]
  Evidence for the pathway: by sequence model
